Organism: Photorhabdus laumondii subsp. laumondii (strain DSM 15139 / CIP 105565 / TT01) (Photorhabdus luminescens subsp. laumondii)

Sub-pathway: D-glyceraldehyde 3-phosphate and glycerone phosphate from D-glucose
Step 2 of 4: Glucose-6-phosphate isomerase, gene pgi (plu4379), UniProt Q7MZB4, EC 5.3.1.9
  alpha-D-glucose 6-phosphate = beta-D-fructose 6-phosphate [RHEA:11816]
  Location: Cytoplasm
  Evidence for the pathway: by sequence model

Sub-pathway: D-glyceraldehyde 3-phosphate from glycerone phosphate
Step 1 of 1: Triosephosphate isomerase, gene tpiA (plu4772), UniProt Q7MYB3, EC 5.3.1.1
  D-glyceraldehyde 3-phosphate = dihydroxyacetone phosphate [RHEA:18585]
  Location: Cytoplasm
  Evidence for the pathway: by sequence model

Sub-pathway: pyruvate from D-glyceraldehyde 3-phosphate
Step 2 of 5: Phosphoglycerate kinase, gene pgk (plu0956), UniProt Q7N7Z5, EC 2.7.2.3
  (2R)-3-phosphoglycerate + ATP = (2R)-3-phospho-glyceroyl phosphate + ADP [RHEA:14801]
  Location: Cytoplasm
  Evidence for the pathway: by sequence model
Step 3 of 5: 2,3-bisphosphoglycerate-dependent phosphoglycerate mutase, gene gpmA (plu1471), UniProt Q7N6S0, EC 5.4.2.11
  (2R)-2-phosphoglycerate = (2R)-3-phosphoglycerate [RHEA:15901]
  Evidence for the pathway: by sequence model
Step 3 of 5: Probable phosphoglycerate mutase GpmB, gene gpmB (plu0559), UniProt Q7N900, EC 5.4.2.-
  (2R)-2-phosphoglycerate = (2R)-3-phosphoglycerate [RHEA:15901]
  Evidence for the pathway: by sequence model
Step 4 of 5: Enolase, gene eno (plu0913), UniProt Q7N835, EC 4.2.1.11
  (2R)-2-phosphoglycerate = phosphoenolpyruvate + H2O [RHEA:10164]
  Cofactors: Mg(2+)
  Location: Cytoplasm. Secreted. Cell surface
  Evidence for the pathway: by sequence model

Pathway: glycolysis (carbohydrate degradation) in Photorhabdus laumondii subsp. laumondii (strain DSM 15139 / CIP 105565 / TT01) (Photorhabdus luminescens subsp. laumondii).
